Curated chemical-gene interactions, Comparative Toxicogenomics Database
Organism: Cyprinus carpio

The compound results in increased expression of mRNA:
- ABCB1, ABCC2, CYP2K19, CYP3A, GSTA1, GSTP1 (PMID 22559005)

Compound: Ibuprofen (MeSH D007052)
